Text mining of the figure suggests these Homo sapiens genes: MAPK9, MAPK8, SMAD2, NR2C2, MAPK12, SMAD3, SMAD1, MAPK13, SMAD4, MAPK14, SMAD5, MAPK11, SMAD7, MAPK10, SMAD6, SMAD9

Caption: BMP/TGFβ signaling in vivo is mediated by either the Smad pathway (canonical) or the Non-Smad (non-canonical) pathways. Both pathways could mediate important functions of BMP/TGFβ in skeletogenesis. The non-Smad pathways also regulate Smad proteins by modulating linker region and C-terminal phosphorylation. Moreover, Smad proteins also modulate activities of molecules in Non-Smad pathways. The preference of intracellular pathways by different receptor complexes, the crosstalk between these two pathways, and the exact signaling mechanisms of the Non-Smad pathways in skeletal system remain to be investigated.
Paper: Smad Signaling in Skeletal Development and Regeneration. Buer Song, et al. Cytokine Growth Factor Rev. ;20(5-6):379-388. PMC2825570, F1
Pathway figure: Smad Signaling in Skeletal Development and Regeneration
